Relations of Homo sapiens TRIP10 in PhosphoSitePlus, through Pathway Commons

TRIP10 has its phosphorylation controlled by PRKACA [PMID 31319138]; SRC [PMID 21525036].